Ncoa6, nuclear receptor coactivator 6 (Macaca mulatta)

Lipid-related gene in the LIPID MAPS Proteome Database (LMP012871). Gene ID 116464.

Synonyms: NRC; Aib3; PRIP; Trbp; RAP250;
Alternate names: nuclear receptor coactivator 6; PPAR-interacting protein; activating signal cointegrator 2; amplified in breast cancer protein 3; thyroid hormone receptor binding protein; nuclear receptor-activating protein, 250 kDa; cancer-amplified transcriptional coactivator ASC-2; peroxisome proliferator-activated receptor-interacting protein;
Map Location: 3q42
Summary: interacts with nuclear hormone receptors to activate gene transcription [RGD, Feb 2006]
GO function: ligand-dependent nuclear receptor binding (IDA); ligand-dependent nuclear receptor transcription coactivator activity (IDA); protein homodimerization activity (IDA); thyroid hormone receptor binding (ISS)
GO process: myeloid cell differentiation (ISS); positive regulation of transcription, DNA-templated (IDA); transcription, DNA-templated (IEA)
GO component: nucleus (IEA); protein complex (IDA)
Domains: Nuclear receptor coactivator 6